# UDP-4-amino-4,6-dideoxy-N-acetyl-beta-L-altrosamine
KEGG compound C19961
Also called: UDP-4-amino-4,6-dideoxy-beta-L-AltNAc; UDP-2-acetamido-4-amino-2,4,6-trideoxy-beta-L-altrose

## Properties
* Formula: C17H28N4O15P2
* Exact mass: 590.1026
* Mol weight: 590.37

## Reactions
* UDP-4-amino-4,6-dideoxy-N-acetyl-beta-L-altrosamine + 2-Oxoglutarate <=> UDP-2-acetamido-2,6-dideoxy-beta-L-arabino-hexos-4-ulose + L-Glutamate (R09825, EC 2.6.1.92)
* UDP-4-amino-4,6-dideoxy-N-acetyl-beta-L-altrosamine + Acetyl-CoA <=> UDP-2,4-bis(acetamido)-2,4,6-trideoxy-beta-L-altropyranose + CoA (R09842, EC 2.3.1.202)

## Pathways
* O-Antigen nucleotide sugar biosynthesis (map00541)
* Metabolic pathways (map01100)
* Biosynthesis of nucleotide sugars (map01250)

## Modules
* CMP-Pse5Ac7Ac biosynthesis, UDP-GlcNAc => CMP-Pse5Ac7Ac (M01007)

## Cross-references
* PubChem: 135626427
* PDB-CCD: F5P[PDBj]
